A drug group

Class
* Antidiabetic agent
* DG01636  Insulin preparation

The drug group described above: Insulin analog, long-acting
KEGG drug group DG01797

Members
* D03250  Insulin glargine (USAN/INN); Insulin glargine (genetical recombination) (JP18); Insulin glargine (genetical recombination) [Insulin glargin biosimilar 1] (JAN); Insulin glargine (genetical recombination) [Insulin glargin biosimilar 2] (JAN)  <JP/US>
* D04539  Insulin detemir (USAN/INN); Insulin detemir (genetical recombination) (JAN)  <JP/US>
* D09727  Insulin degludec (USAN/INN); Insulin degludec (genetical recombination) (JAN)  <JP/US>
* D12358  Insulin icodec (USAN/INN); Insulin icodec (genetical recombination) (JAN)  <JP>
* D10473  Insulin peglispro (USAN/INN)
* D13028  Insulin efsitora alfa (INN); Insulin efsitora alfa (genetical recombination) (JAN)
